MNXR168578: reaction in the MetaNetX namespace

Reaction: ethanol + a 1,2-diacyl-sn-glycero-3-phosphocholine = 1,2-diacyl-sn-glycero-3-phosphoethanol + choline
Mass and charge balanced.
Compounds:
- ethanol (MNXM1108092; chebi:16236), C2H6O, charge 0, SMILES CCO
- a 1,2-diacyl-sn-glycero-3-phosphocholine (MNXM1364390; chebi:57643), C10H18NO8P*2, charge 0, SMILES [*]C(=O)OC[C@H](COP(=O)([O-])OCC[N+](C)(C)C)OC([*])=O
- 1,2-diacyl-sn-glycero-3-phosphoethanol (MNXM149902; chebi:84672), C7H10O8P*2, charge -1, SMILES [*]C(=O)OC[C@H](COP(=O)([O-])OCC)OC([*])=O
- choline (MNXM90; chebi:15354), C5H14NO, charge 1, SMILES C[N+](C)(C)CCO

The same reaction in each source database:
- Rhea 44868: ethanol + a 1,2-diacyl-sn-glycero-3-phosphocholine = 1,2-diacyl-sn-glycero-3-phosphoethanol + choline
